MNXR134713: R06685

Reaction: 10-carboxy-13-deoxycarminomycin (MNXM6625) = rhodomycin D (MNXM7743)
Not balanced or not checked.

The same reaction in each source database:
- ModelSEED rxn04517 (R06685): Rhodomycin D = D 788-1
